# SRC (src proto-oncogene, non-receptor tyrosine kinase)

Organism: Mus musculus
Source: Phospho.ELM

Substrates and sites (16):
- Adam12 (ADAM metallopeptidase domain 12): Y901 HQVPRPSHNAYIK; PMID 11127814
- Akt1 (Akt serine/threonine kinase 1): Y315 TMKTFCGTPEYLAPEVLEDND; Y326 LAPEVLEDNDYGRAVDWWGLG; PMID 11445557
- Bcar1 (breast cancer anti-estrogen resistance 1): Y668 ENSEGGWMEDYDYVHLQGKEE; PMID 11604500
- Cav1 (caveolin 1, caveolae protein): Y14 GKYVDSEGHLYTVPIREQGNI; PMID 11075810, 8632005
- Cav2 (caveolin 2): Y19 DVQLFMADDAYSHHSGVDYAD; PMID 12091389
- Cdh2 (cadherin 2): Y852 AADNDPTAPPYDSLLVFDYEG; Y884 NSSSSGGDQDYDYLNDWGPRF; PMID 10502299
- Csf2rb (colony stimulating factor 2 receptor, beta, low-affinity (granulocyte-macrophage)): Y595 QLPSFDFNGPYLGPPQSHSLP; PMID 16437163
- Cttn (cortactin): Y421 IEDRPPSSPIYEDAAPFKAEP; Y466 QGLTYTSEPVYETTEAPGHYQ; Y482 PGHYQAEDDTYDGYESDLGIT; PMID 15169891, 10921917
- Dab1 (disabled 1): Y198 ILEEDVEDPVYQYIVFEAGHE; Y220 IRDPETEENIYQVPTSQKKEG; Y232 VPTSQKKEGVYDVPKSQPNSQ; PMID 11279201, 15062102
- Efs (embryonal Fyn-associated substrate): Y253 GESRDADEGIYDVPLLGPEPP; PMID 8647432
- Igf1r (insulin-like growth factor I receptor): Y974 NNSRLGNGVLYASVNPEYFSA; Y981 GVLYASVNPEYFSAADVYVPD; Y1163 IGDFGMTRDIYETDYYRKGGK; Y1167 GMTRDIYETDYYRKGGKGLLP; Y1168 MTRDIYETDYYRKGGKGLLPV; Y1352 LRASFDERQPYAHMNGGRANE; PMID 8940173
- Nectin2 (nectin cell adhesion molecule 2): Y505 EDFLDKINPIYDALSYPSPSD; PMID 10962558
- Pip5k1c (phosphatidylinositol-4-phosphate 5-kinase, type 1 gamma): Y644 YFPTDERSWVYSPLHYSARPA; PMID 14691141
- Prkcd (protein kinase C, delta): Y155 RGAIKQAKIHYIKNHEFIATF; PMID 10945993
- Shc1 (src homology 2 domain-containing transforming protein C1): Y349 EEEEEPPDHQYYNDFPGKEPP; PMID 14963047
- Trip6 (thyroid hormone receptor interactor 6): Y55 NFCPLPPEHCYQPPGVPEDRG; PMID 15988003
